Curated chemical-gene interactions, Comparative Toxicogenomics Database
Organism: Homo sapiens

Effects on cell and tissue processes:
- [Octoxynol results in decreased regulation of lipid localization] which results in increased secretion of the compound, in Epithelium, Corneal, Cells, Cultured (PMID 29155129)
- [Sodium Dodecyl Sulfate results in decreased regulation of lipid localization] which results in increased secretion of the compound, in Epithelium, Corneal, Cells, Cultured (PMID 29155129)

Compound: palmitoylsphingomyelin (MeSH C033171)
